PHF13 (Homo sapiens): relations recorded in Comparative Toxicogenomics Database
This database curates links between chemicals and genes. Its gene-to-gene pairs are inferred by rule, often only because both genes are linked to the same chemical, so the cited papers may not show a direct effect.

PHF13 has its expression controlled by NOG [PMID 27188386].
PHF13 is affected by 2-methylcholine [PMID 21179406]; FR900359 [PMID 37730182]; acrylamide [PMID 32763439]; atrazine [PMID 22378314, 31315571]; benzene [PMID 19162166]; benzo[a]pyrene [PMID 22228805, 27901495, 32234424]; caffeine [PMID 35688186]; cisplatin [PMID 27594783]; copper(II) sulfate [PMID 19549813]; cyclosporin A [PMID 20106945]; dorsomorphin [PMID 27188386]; formaldehyde [PMID 20655997, 23649840]; methyl methanesulfonate [PMID 23649840]; paracetamol [PMID 22230336]; phenobarbital [PMID 19159669]; trichostatin A [PMID 26272509, 27188386].